Simplified depiction of the cytokine lineage of M1 and M2 macrophages within their respective pathways
Investigating the Mechanisms of Massage Efficacy: The Role of Mechanical Immunomodulation. Christine Waters-Banker, et al. J Athl Train. 2014 Mar-Apr;49(2):266-273. PMC3975781, Figure

Simplified depiction of the cytokine lineage of M1 and M2 macrophages within their respective pathways. Monocyte polarity is influenced not only by the interaction between dendritic and T helper cells, but largely through the local microenvironment in which they invade. In this figure, the proinflammatory environment consists of cytokines interferon gamma (IFN-γ), interleukin 6 (IL-6), and tumor necrosis α (TNF-α). Input from the dendritic cell, as well as the microenvironment, helps the naïve T helper cell differentiate into a T helper cell of the T helper 1 (Th1) pathway. This Th1 cell now will further promote a proinflammatory influence on macrophage differentiation, creating an abundance of M1 macrophages that, in turn, produce IL-6 and TNF-α in the microenvironment and continuing the cycle. However, this plastic differentiation can allow a phenotype transition based on environmental demands. Manual therapy may allow for beneficial manipulation of this environment through the properties of mechanotransduction. In the event of a phenotypic change from an M1 to an M2 macrophage, anti-inflammatory cytokines, interleukin 4 (IL-4), transforming growth factor β (TGF-β), and interleukin 10 (IL-10) will cause a shift in the microenvironment, influencing local dendritic cells to alter the T helper differentiation to the T helper 2 (Th2) pathway through IL-4 and interleukin 13 (IL-13). Then, the Th2 cells instead can promote macrophage differentiation, creating an abundance of M2 anti-inflammatory phenotype and signifying the repair and regeneration phase.
